Innovative Therapy for Classic Galactosemia - Tale of Two HTS
Innovative Therapy for Classic Galactosemia - Tale of Two HTS. M Tang, et al. Mol Genet Metab. ;105(1):44-55. PMC3253915, Fig. 2

Gal-1P (an intermediate) and galactitol (a by-product) of the blocked galactose metabolic pathway interfere inositol turnover and inositol entry by inhibiting IMPase and SMIT, respectively. This could potentially decrease cellular PIP2 content and adversely affect normal AKT function. Blockage of galactose metabolism has also been shown to up-regulate ARHI gene expression [], which negatively regulate AKT activity in the cells. (Abbreviations: PIP2: phosphatidylinositol-4,5-biphosphate; IP3: inositol-1,4,5-triphosphate; IP2: inositol bisphosphate; IP1: inositol monophosphate; PIP3: phosphatidylinositol-3,4,5-triphosphate; SMIT1: Na+/myo-inositol transporter; IMPase: inositol monophosphatase; P13K: phosphatidylinositol 3-kinase; GPCR: G-protein coupled receptor. L: ligand for GPCR; EGF: epidermal growth factor; EGFR: epidermal growth factor receptor; PTEN: phosphatase and tensin homolog; ARHI: aplysia ras homolog I.)

Text mining of the figure suggests these Homo sapiens genes: EGF, EGFR, PTEN, GALT
